Hydrogen Peroxide (part 6 of 11)
Rattus norvegicus, Comparative Toxicogenomics Database, MeSH D006861

- 6-hydroxy-2,5,7,8-tetramethylchroman-2-carboxylic acid inhibits the reaction [Hydrogen Peroxide results in increased cell death], in Hippocampus, Neurons, Cells, Cultured (PMID 20561156)
- alpha-Tocopherol inhibits the reaction [Hydrogen Peroxide results in increased cell death], in Brain, Neuroglia, Cell Line, Tumor (PMID 18346863)
- beta Carotene inhibits the reaction [Hydrogen Peroxide results in increased cell death], in Liver, Epithelial Cells, Cell Line (PMID 27154496)
- Buthionine Sulfoximine inhibits the reaction [[Lithium co-treated with Valproic Acid] inhibits the reaction [Hydrogen Peroxide results in increased cell death]], in Cerebral Cortex, Cells, Cultured (PMID 17184924)
- capsanthin inhibits the reaction [Hydrogen Peroxide results in increased cell death], in Liver, Epithelial Cells, Cell Line (PMID 27154496)
- cetalkonium chloride promotes the reaction [Hydrogen Peroxide results in increased cell death], in Thymus Gland, Thymocytes (PMID 28257953)
- cobaltiprotoporphyrin inhibits the reaction [Quercetin inhibits the reaction [Hydrogen Peroxide results in increased cell death]], in Brain, Cell Line, Tumor (PMID 16647178)
- Deferoxamine inhibits the reaction [Hydrogen Peroxide results in increased cell death], in Neurons, Cell Line, Tumor (PMID 21063783)
- Estradiol inhibits the reaction [Hydrogen Peroxide results in increased cell death], in Hippocampus, Neurons, Cells, Cultured (PMID 20561156)
- Ethacrynic Acid inhibits the reaction [Lithium inhibits the reaction [Hydrogen Peroxide results in increased cell death]], in Cerebral Cortex, Cells, Cultured (PMID 18082333)
- FOXO1 protein inhibits the reaction [Hydrogen Peroxide results in increased cell death], in Myocytes, Cardiac, Cells, Cultured (PMID 21159781)
- FOXO3 protein inhibits the reaction [Hydrogen Peroxide results in increased cell death], in Myocytes, Cardiac, Cells, Cultured (PMID 21159781)
- honokiol inhibits the reaction [Hydrogen Peroxide results in increased cell death], in PC12 Cells (PMID 31708532)
- HSF1 protein inhibits the reaction [Hydrogen Peroxide results in increased cell death], in Myocytes, Cardiac, Cells, Cultured (PMID 22246807)
- [Hydrogen Peroxide co-treated with Tretinoin] results in increased cell death, in Myoblasts, Cardiac, Cell Line (PMID 25203460)
- Hydrogen Peroxide promotes the reaction [Cadmium affects cell death], in Liver, Cell Line, Tumor (PMID 23578882)
- Hydrogen Peroxide promotes the reaction [Lead affects cell death], in Liver, Cell Line, Tumor (PMID 23578882)
- Hydrogen Peroxide promotes the reaction [Mercury affects cell death], in Liver, Cell Line, Tumor (PMID 23578882)
- Hydrogen Peroxide results in increased cell death, in Brain, Neuroglia, Cell Line, Tumor (PMID 18346863)
- Hydrogen Peroxide results in increased cell death, in Neurons, Cell Line, Tumor (PMID 21063783)
- Hydrogen Peroxide results in increased cell death, in Cerebral Cortex, Cells, Cultured (PMID 17184924, 18082333)
- Hydrogen Peroxide results in increased cell death, in Hippocampus, Neurons, Cells, Cultured (PMID 10419516, 20561156)
- Hydrogen Peroxide results in increased cell death, in PC12 Cells (PMID 14649725, 15075382, 31708532)
- Hydrogen Peroxide results in increased cell death, in Kidney, Mesangial Cells, Cells, Cultured (PMID 9433676)
- Hydrogen Peroxide results in increased cell death, in Pituitary Gland, Cell Line, Tumor (PMID 20041988)
- Hydrogen Peroxide results in increased cell death, in Cerebellum, Neurons, Cells, Cultured (PMID 9551854)
- Hydrogen Peroxide results in increased cell death, in Myocytes, Cardiac (PMID 22633977)
- Hydrogen Peroxide results in increased cell death, in Pancreas, Cell Line, Tumor (PMID 24646700)
- Hydrogen Peroxide results in increased cell death, in Myocytes, Cardiac, Cells, Cultured (PMID 21159781, 22246807)
- Hydrogen Peroxide results in increased cell death, in Myocytes, Cardiac, Cell Line (PMID 23352507, 27046792)
- Hydrogen Peroxide results in increased cell death, in Brain, Cell Line, Tumor (PMID 16647178)
- Hydrogen Peroxide results in increased cell death, in Thymus Gland, Thymocytes (PMID 28257953)
- Hydrogen Peroxide results in increased cell death, in Myocytes, Cardiac, Cell Line, Transformed (PMID 28465020)
- Hydrogen Peroxide results in increased cell death, in Thymocytes, Cells, Cultured (PMID 30391638)
- Hydrogen Peroxide results in increased cell death, in Thymus Gland, Cells, Cultured (PMID 30779908)
- Hydrogen Peroxide results in increased cell death, in Muscle, Skeletal, Myoblasts, Cell Line (PMID 26218895)
- (isonicotinic acid (2-(4,4,5,5-tetramethyl-(1,3,2)dioxaborolan-2-yl)benzylidene)hydrazide) inhibits the reaction [Hydrogen Peroxide results in increased cell death], in Myocytes, Cardiac, Cell Line (PMID 27046792)
- [Lithium co-treated with Valproic Acid] inhibits the reaction [Hydrogen Peroxide results in increased cell death], in Cerebral Cortex, Cells, Cultured (PMID 17184924)
- [[Lithium co-treated with Valproic Acid] results in increased abundance of Glutathione] inhibits the reaction [Hydrogen Peroxide results in increased cell death], in Cerebral Cortex, Cells, Cultured (PMID 17184924)
- Lithium inhibits the reaction [Hydrogen Peroxide results in increased cell death], in Cerebral Cortex, Cells, Cultured (PMID 18082333)
- magnolol inhibits the reaction [Hydrogen Peroxide results in increased cell death], in PC12 Cells (PMID 31708532)
- Melatonin inhibits the reaction [Hydrogen Peroxide results in increased cell death], in Pituitary Gland, Cell Line, Tumor (PMID 20041988)
- Melatonin inhibits the reaction [Hydrogen Peroxide results in increased cell death], in Cerebellum, Neurons, Cells, Cultured (PMID 9551854)
- N-(3-oxododecanoyl)homoserine lactone promotes the reaction [Hydrogen Peroxide results in increased cell death], in Thymus Gland, Cells, Cultured (PMID 30779908)
- [N-(3-oxododecanoyl)homoserine lactone results in increased susceptibility to Hydrogen Peroxide] which results in increased cell death, in Thymus Gland, Cells, Cultured (PMID 30779908)
- Nifedipine affects the reaction [Hydrogen Peroxide results in increased cell death], in Pancreas, Cell Line, Tumor (PMID 24646700)
- N,N,N',N'-tetrakis(2-pyridylmethyl)ethylenediamine inhibits the reaction [Hydrogen Peroxide results in increased cell death], in Thymus Gland, Cells, Cultured (PMID 30779908)
- N-(oxo-5,6-dihydrophenanthridin-2-yl)-N,N-dimethylacetamide hydrochloride inhibits the reaction [Hydrogen Peroxide results in increased cell death], in Pancreas, Cell Line, Tumor (PMID 24646700)
- N-(oxo-5,6-dihydrophenanthridin-2-yl)-N,N-dimethylacetamide hydrochloride inhibits the reaction [Hydrogen Peroxide results in increased cell death], in PC12 Cells (PMID 15075382)
- N-(oxo-5,6-dihydrophenanthridin-2-yl)-N,N-dimethylacetamide hydrochloride inhibits the reaction [Hydrogen Peroxide results in increased cell death], in Muscle, Skeletal, Myoblasts, Cell Line (PMID 26218895)
- oxybenzone promotes the reaction [Hydrogen Peroxide results in increased cell death], in Thymocytes, Cells, Cultured (PMID 30391638)
- Phenelzine inhibits the reaction [Hydrogen Peroxide results in increased cell death], in PC12 Cells (PMID 14649725)
- Plant Extracts inhibits the reaction [Hydrogen Peroxide results in increased cell death], in Liver, Epithelial Cells, Cell Line (PMID 27154496)
- [Quercetin co-treated with Hydrogen Peroxide] affects cell death, in Cerebellum, Neurons, Cells, Cultured (PMID 20554019)
- Quercetin inhibits the reaction [[Hydrogen Peroxide co-treated with Tretinoin] results in increased cell death], in Myoblasts, Cardiac, Cell Line (PMID 25203460)
- Quercetin inhibits the reaction [Hydrogen Peroxide results in increased cell death], in Brain, Cell Line, Tumor (PMID 16647178)
- Resveratrol inhibits the reaction [Hydrogen Peroxide results in increased cell death], in Myocytes, Cardiac (PMID 22633977)
- rhodioloside inhibits the reaction [Hydrogen Peroxide results in increased cell death], in Myocytes, Cardiac, Cell Line, Transformed (PMID 28465020)
- S100G protein affects the reaction [Hydrogen Peroxide results in increased cell death], in Pituitary Gland, Cell Line, Tumor (PMID 20041988)
- salicylaldehyde inhibits the reaction [Hydrogen Peroxide results in increased cell death], in Myocytes, Cardiac, Cell Line (PMID 27046792)
- salicylaldehyde isonicotinoyl hydrazone inhibits the reaction [Hydrogen Peroxide results in increased cell death], in Myocytes, Cardiac, Cell Line (PMID 27046792)
- tin protoporphyrin IX inhibits the reaction [Quercetin inhibits the reaction [Hydrogen Peroxide results in increased cell death]], in Brain, Cell Line, Tumor (PMID 16647178)
- Tretinoin inhibits the reaction [Hydrogen Peroxide results in increased cell death], in Kidney, Mesangial Cells, Cells, Cultured (PMID 9433676)
- Verapamil affects the reaction [Hydrogen Peroxide results in increased cell death], in Pancreas, Cell Line, Tumor (PMID 24646700)
- zinc chloride promotes the reaction [Hydrogen Peroxide results in increased cell death], in Thymus Gland, Cells, Cultured (PMID 30779908)
- zinc protoporphyrin inhibits the reaction [Quercetin inhibits the reaction [Hydrogen Peroxide results in increased cell death]], in Brain, Cell Line, Tumor (PMID 16647178)
- Hydrogen Peroxide results in decreased cell growth, in Liver, Cell Line (PMID 23873220)
- [Hydrogen Peroxide results in increased susceptibility to titanium dioxide] which results in decreased cell growth, in Liver, Cell Line (PMID 23873220)
- 2-(2-amino-3-methoxyphenyl)-4H-1-benzopyran-4-one inhibits the reaction [PBK protein inhibits the reaction [Hydrogen Peroxide results in decreased cell population proliferation]], in PC12 Cells (PMID 25065601)
- 2-(2-amino-3-methoxyphenyl)-4H-1-benzopyran-4-one inhibits the reaction [Quercetin inhibits the reaction [Hydrogen Peroxide results in decreased cell population proliferation]], in Myoblasts, Cardiac, Cell Line (PMID 17045724)
- 2-(2-amino-3-methoxyphenyl)-4H-1-benzopyran-4-one promotes the reaction [Hydrogen Peroxide results in decreased cell population proliferation], in PC12 Cells (PMID 25065601)
- 2-(4-morpholinyl)-8-phenyl-4H-1-benzopyran-4-one inhibits the reaction [5-aminoisoquinolinone inhibits the reaction [Hydrogen Peroxide results in decreased cell population proliferation]], in Myocytes, Cardiac, Cell Line (PMID 23352507)
- 2-(4-morpholinyl)-8-phenyl-4H-1-benzopyran-4-one inhibits the reaction [Quercetin inhibits the reaction [Hydrogen Peroxide results in decreased cell population proliferation]], in Myoblasts, Cardiac, Cell Line (PMID 17045724)
- 3-methylquercetin analog inhibits the reaction [[Hydrogen Peroxide co-treated with Tretinoin] results in decreased cell population proliferation], in Myoblasts, Cardiac, Cell Line (PMID 25203460)
- 5-aminoisoquinolinone inhibits the reaction [Hydrogen Peroxide results in decreased cell population proliferation], in Myocytes, Cardiac, Cell Line (PMID 23352507)
- [Allopurinol co-treated with Hydrogen Peroxide] results in decreased cell population proliferation, in Pancreas, Acinar Cells, Cell Line, Tumor (PMID 18204935)
- Guanabenz inhibits the reaction [Hydrogen Peroxide results in decreased cell population proliferation], in Myocytes, Cardiac, Cells, Cultured (PMID 24892553)
- Hydrogen Peroxide affects cell population proliferation, in Kidney, Fibroblasts, Cell Line (PMID 19885844)
- [Hydrogen Peroxide co-treated with Tretinoin] results in decreased cell population proliferation, in Myoblasts, Cardiac, Cell Line (PMID 25203460)
- Hydrogen Peroxide results in decreased cell population proliferation, in Myocytes, Cardiac, Cells, Cultured (PMID 24892553)
- Hydrogen Peroxide results in decreased cell population proliferation, in PC12 Cells (PMID 23298159, 25065601)
- Hydrogen Peroxide results in decreased cell population proliferation, in Myocytes, Cardiac, Cell Line (PMID 23352507)
- Hydrogen Peroxide results in decreased cell population proliferation, in Myoblasts, Cardiac, Cell Line (PMID 14505808, 17045724)
- Hydrogen Peroxide results in decreased cell population proliferation, in Heart, Cell Line (PMID 27525270)
- Hydrogen Peroxide results in increased cell population proliferation, in Kidney, Mesangial Cells, Cells, Cultured (PMID 9433676)
- Imines analog inhibits the reaction [Hydrogen Peroxide results in decreased cell population proliferation], in PC12 Cells (PMID 23298159)
- Luteolin inhibits the reaction [Hydrogen Peroxide results in decreased cell population proliferation], in Heart, Cell Line (PMID 27525270)
- PBK protein inhibits the reaction [Hydrogen Peroxide results in decreased cell population proliferation], in PC12 Cells (PMID 25065601)
- puag-haad analog inhibits the reaction [Hydrogen Peroxide results in decreased cell population proliferation], in PC12 Cells (PMID 23298159)
- Quercetin inhibits the reaction [[Hydrogen Peroxide co-treated with Tretinoin] results in decreased cell population proliferation], in Myoblasts, Cardiac, Cell Line (PMID 25203460)
- Quercetin inhibits the reaction [Hydrogen Peroxide results in decreased cell population proliferation], in Myoblasts, Cardiac, Cell Line (PMID 14505808, 17045724)
- Quercetin inhibits the reaction [Hydrogen Peroxide results in decreased cell population proliferation], in Heart, Cell Line (PMID 27525270)
- Tretinoin inhibits the reaction [Hydrogen Peroxide results in increased cell population proliferation], in Kidney, Mesangial Cells, Cells, Cultured (PMID 9433676)
- Hydrogen Peroxide results in decreased cell redox homeostasis, in Endometrium, Stromal Cells (PMID 28849685)
- MitoTEMPO inhibits the reaction [[Sunitinib results in decreased cell redox homeostasis] which results in increased abundance of Hydrogen Peroxide], in Myoblasts, Cardiac, Cell Line (PMID 31445075)
- [Sunitinib results in decreased cell redox homeostasis] which results in increased abundance of Hydrogen Peroxide, in Myoblasts, Cardiac, Cell Line (PMID 31445075)
- [Vitamin E co-treated with Folic Acid] inhibits the reaction [Hydrogen Peroxide results in decreased cell redox homeostasis], in Endometrium, Stromal Cells (PMID 28849685)
- [Vitamin K 3 results in decreased cell redox homeostasis] which results in increased abundance of Hydrogen Peroxide, in Myoblasts, Cardiac, Cell Line (PMID 31445075)
- 2-(4-morpholinyl)-8-phenyl-4H-1-benzopyran-4-one inhibits the reaction [morroniside inhibits the reaction [Hydrogen Peroxide results in decreased cellular metabolic process]], in Granulosa Cells, Cells, Cultured (PMID 32954801)
- 3,4-dihydroxyphenylethanol inhibits the reaction [Hydrogen Peroxide results in decreased cellular metabolic process], in Vibrissae, Dermis, Cells, Cultured (PMID 31332898)
- Acetylcysteine inhibits the reaction [Hydrogen Peroxide results in decreased cellular metabolic process], in PC12 Cells (PMID 30104959)
- Cannabidiol inhibits the reaction [Hydrogen Peroxide results in decreased cellular metabolic process], in Nucleus Pulposus, Cells, Cultured (PMID 27430346)
- Cannabidiol inhibits the reaction [Hydrogen Peroxide results in decreased cellular metabolic process], in Hypothalamus, Cell Line (PMID 31941059)
- cannabigerol inhibits the reaction [Hydrogen Peroxide results in decreased cellular metabolic process], in Hypothalamus, Cell Line (PMID 31941059)
- Chloroquine inhibits the reaction [3,4-dihydroxyphenylethanol inhibits the reaction [Hydrogen Peroxide results in decreased cellular metabolic process]], in Vibrissae, Dermis, Cells, Cultured (PMID 31332898)
- Dexmedetomidine inhibits the reaction [Hydrogen Peroxide results in decreased cellular metabolic process], in PC12 Cells (PMID 34121490)
- dorsomorphin inhibits the reaction [Acetylcysteine inhibits the reaction [Hydrogen Peroxide results in decreased cellular metabolic process]], in PC12 Cells (PMID 30104959)
- dorsomorphin inhibits the reaction [trilobatin inhibits the reaction [Hydrogen Peroxide results in decreased cellular metabolic process]], in PC12 Cells (PMID 30104959)
- dorsomorphin promotes the reaction [Hydrogen Peroxide results in decreased cellular metabolic process], in PC12 Cells (PMID 30104959)
- Emodin inhibits the reaction [Hydrogen Peroxide results in decreased cellular metabolic process], in PC12 Cells (PMID 34971761)
- hongjingtian inhibits the reaction [Hydrogen Peroxide results in decreased cellular metabolic process], in Embryo, Mammalian, Heart, Muscle Cells, Cell Line, Transformed (PMID 39109685)
- Hydrogen Peroxide results in decreased cellular metabolic process, in Muscle, Skeletal, Myoblasts, Cell Line (PMID 26218895)
- Hydrogen Peroxide results in decreased cellular metabolic process, in Vibrissae, Dermis, Cells, Cultured (PMID 31332898)
- Hydrogen Peroxide results in decreased cellular metabolic process, in PC12 Cells (PMID 26286524, 30104959, 34121490)
- Hydrogen Peroxide results in decreased cellular metabolic process, in Nucleus Pulposus, Cells, Cultured (PMID 27430346)
- Hydrogen Peroxide results in decreased cellular metabolic process, in Hippocampus, Cell Line, Transformed (PMID 14696671)
- Hydrogen Peroxide results in decreased cellular metabolic process, in Hypothalamus, Cell Line (PMID 31941059)
- Hydrogen Peroxide results in decreased cellular metabolic process, in Retina, Ganglia, Cells, Cultured (PMID 34047419)
- Hydrogen Peroxide results in decreased cellular metabolic process, in Retina, Cell Line, Transformed (PMID 36639873)
- Hydrogen Peroxide results in decreased cellular metabolic process, in Fetus, Cerebral Cortex, Cells, Cultured (PMID 24925361)
- Hydrogen Peroxide results in decreased cellular metabolic process, in Granulosa Cells, Cells, Cultured (PMID 32954801)
- Hydrogen Peroxide results in decreased cellular metabolic process, in Embryo, Mammalian, Heart, Muscle Cells, Cell Line, Transformed (PMID 39109685)
- hydroxygenkwanin inhibits the reaction [Hydrogen Peroxide results in decreased cellular metabolic process], in PC12 Cells (PMID 38942164)
- methyllycaconitine inhibits the reaction [Tropisetron inhibits the reaction [Hydrogen Peroxide results in decreased cellular metabolic process]], in PC12 Cells (PMID 26286524)
- MIR134 inhibits the reaction [Dexmedetomidine inhibits the reaction [Hydrogen Peroxide results in decreased cellular metabolic process]], in PC12 Cells (PMID 34121490)
- morroniside inhibits the reaction [Hydrogen Peroxide results in decreased cellular metabolic process], in Granulosa Cells, Cells, Cultured (PMID 32954801)
- necrostatin-1 inhibits the reaction [Hydrogen Peroxide results in decreased cellular metabolic process], in Retina, Cell Line, Transformed (PMID 36639873)
- NFE2L2 protein affects the reaction [Acetylcysteine inhibits the reaction [Hydrogen Peroxide results in decreased cellular metabolic process]], in PC12 Cells (PMID 30104959)
- NFE2L2 protein affects the reaction [Hydrogen Peroxide results in decreased cellular metabolic process], in PC12 Cells (PMID 30104959)
- NFE2L2 protein affects the reaction [hydroxygenkwanin inhibits the reaction [Hydrogen Peroxide results in decreased cellular metabolic process]], in PC12 Cells (PMID 38942164)
- NFE2L2 protein affects the reaction [trilobatin inhibits the reaction [Hydrogen Peroxide results in decreased cellular metabolic process]], in PC12 Cells (PMID 30104959)
- N-(oxo-5,6-dihydrophenanthridin-2-yl)-N,N-dimethylacetamide hydrochloride inhibits the reaction [Hydrogen Peroxide results in decreased cellular metabolic process], in Muscle, Skeletal, Myoblasts, Cell Line (PMID 26218895)
- olaparib inhibits the reaction [Hydrogen Peroxide results in decreased cellular metabolic process], in Retina, Cell Line, Transformed (PMID 36639873)
- PKM protein affects the reaction [Emodin inhibits the reaction [Hydrogen Peroxide results in decreased cellular metabolic process]], in PC12 Cells (PMID 34971761)
- PKM protein affects the reaction [Hydrogen Peroxide results in decreased cellular metabolic process], in PC12 Cells (PMID 34971761)
- PLK2 protein inhibits the reaction [Hydrogen Peroxide results in decreased cellular metabolic process], in Retina, Ganglia, Cells, Cultured (PMID 34047419)
- rhodioloside inhibits the reaction [Hydrogen Peroxide results in decreased cellular metabolic process], in Embryo, Mammalian, Heart, Muscle Cells, Cell Line, Transformed (PMID 39109685)
- shenqui-wan inhibits the reaction [Hydrogen Peroxide results in decreased cellular metabolic process], in Hippocampus, Cell Line, Transformed (PMID 14696671)
- Sirolimus inhibits the reaction [morroniside inhibits the reaction [Hydrogen Peroxide results in decreased cellular metabolic process]], in Granulosa Cells, Cells, Cultured (PMID 32954801)
- trilobatin inhibits the reaction [Hydrogen Peroxide results in decreased cellular metabolic process], in PC12 Cells (PMID 30104959)
- Tropisetron inhibits the reaction [Hydrogen Peroxide results in decreased cellular metabolic process], in PC12 Cells (PMID 26286524)
- U 0126 inhibits the reaction [rhodioloside inhibits the reaction [Hydrogen Peroxide results in decreased cellular metabolic process]], in Embryo, Mammalian, Heart, Muscle Cells, Cell Line, Transformed (PMID 39109685)
- zingiberene inhibits the reaction [Hydrogen Peroxide results in decreased cellular metabolic process], in Fetus, Cerebral Cortex, Cells, Cultured (PMID 24925361)
- Hydrogen Peroxide results in decreased cellular respiration, in Liver, Hepatocytes, Cells, Cultured (PMID 14760497)
- Melatonin inhibits the reaction [Hydrogen Peroxide results in decreased cellular respiration], in Liver, Hepatocytes, Cells, Cultured (PMID 14760497)
- 3-methylquercetin inhibits the reaction [Quercetin inhibits the reaction [Hydrogen Peroxide results in increased cellular response to DNA damage stimulus]], in Myoblasts, Cardiac, Cell Line (PMID 17045724)
- 5-aminoisoquinolinone inhibits the reaction [Hydrogen Peroxide results in increased cellular response to DNA damage stimulus], in Myocytes, Cardiac, Cell Line (PMID 23352507)
- Corticosterone promotes the reaction [Hydrogen Peroxide results in increased cellular response to DNA damage stimulus], in Lymphocytes (PMID 27402529)
- Hydrogen Peroxide results in increased cellular response to DNA damage stimulus, in Myocytes, Cardiac, Cell Line (PMID 23352507)
- Hydrogen Peroxide results in increased cellular response to DNA damage stimulus, in Myoblasts, Cardiac, Cell Line (PMID 17045724)
- Hydrogen Peroxide results in increased cellular response to DNA damage stimulus, in Lymphocytes (PMID 19153980, 27402529)
- Hydrogen Peroxide results in increased cellular response to DNA damage stimulus, in Liver (PMID 29992723)
- Hydrogen Peroxide results in increased cellular response to DNA damage stimulus, in Hepatocytes, Cells, Cultured (PMID 23954263)
- Quercetin inhibits the reaction [Hydrogen Peroxide results in increased cellular response to DNA damage stimulus], in Myoblasts, Cardiac, Cell Line (PMID 17045724)
- tamarixetin inhibits the reaction [Quercetin inhibits the reaction [Hydrogen Peroxide results in increased cellular response to DNA damage stimulus]], in Myoblasts, Cardiac, Cell Line (PMID 17045724)
- Hydrogen Peroxide affects cellular response to hydrogen peroxide, in Embryonic Structures, Myocytes, Cardiac, Cell Line (PMID 23891692)
- Hydrogen Peroxide results in increased cellular response to stress, in Lung, Epithelial Cells, Cells, Cultured (PMID 9559875)
- argan oil inhibits the reaction [[Hydrogen Peroxide affects cholesterol metabolic process] which results in decreased abundance of Cholesterol, HDL], in Blood (PMID 29463041)
- argan oil inhibits the reaction [[Hydrogen Peroxide affects cholesterol metabolic process] which results in increased abundance of Cholesterol], in Blood (PMID 29463041)
- argan oil inhibits the reaction [[Hydrogen Peroxide affects cholesterol metabolic process] which results in increased abundance of Cholesterol, LDL], in Blood (PMID 29463041)
- [Clove Oil co-treated with argan oil] inhibits the reaction [[Hydrogen Peroxide affects cholesterol metabolic process] which results in increased abundance of Cholesterol], in Blood (PMID 29463041)
- [Clove Oil co-treated with argan oil] inhibits the reaction [[Hydrogen Peroxide affects cholesterol metabolic process] which results in increased abundance of Cholesterol, HDL], in Blood (PMID 29463041)
- Clove Oil inhibits the reaction [argan oil inhibits the reaction [[Hydrogen Peroxide affects cholesterol metabolic process] which results in decreased abundance of Cholesterol, HDL]], in Blood (PMID 29463041)
- Hydrogen Peroxide affects cholesterol metabolic process, in Blood (PMID 29463041)
- [Hydrogen Peroxide affects cholesterol metabolic process] which results in decreased abundance of Cholesterol, HDL, in Blood (PMID 29463041)
- [Hydrogen Peroxide affects cholesterol metabolic process] which results in increased abundance of Cholesterol, in Blood (PMID 29463041)
- [Hydrogen Peroxide affects cholesterol metabolic process] which results in increased abundance of Cholesterol, LDL, in Blood (PMID 29463041)
- Hydrogen Peroxide affects the reaction [[beta-glycerophosphoric acid co-treated with Ascorbic Acid co-treated with Dexamethasone] affects collagen biosynthetic process], in Fetus, Skull, Cells, Cultured (PMID 27028516)
- Quercetin affects the reaction [Hydrogen Peroxide affects the reaction [[beta-glycerophosphoric acid co-treated with Ascorbic Acid co-treated with Dexamethasone] affects collagen biosynthetic process]], in Fetus, Skull, Cells, Cultured (PMID 27028516)
- Acetylcysteine inhibits the reaction [Hydrogen Peroxide results in increased cysteine-type endopeptidase activity], in PC12 Cells (PMID 30104959)
- Hydrogen Peroxide results in increased cysteine-type endopeptidase activity, in PC12 Cells (PMID 30104959)
- trilobatin inhibits the reaction [Hydrogen Peroxide results in increased cysteine-type endopeptidase activity], in PC12 Cells (PMID 30104959)
- Hydrogen Peroxide promotes the reaction [Vitamin A results in decreased cytochrome-c oxidase activity], in Substantia Nigra (PMID 22274401)
- 2-(4-morpholinyl)-8-phenyl-4H-1-benzopyran-4-one inhibits the reaction [morroniside inhibits the reaction [[Hydrogen Peroxide results in increased detection of oxidative stress] which results in increased abundance of Reactive Oxygen Species]], in Granulosa Cells, Cells, Cultured (PMID 32954801)
- [artemisinin results in increased detection of oxidative stress] which results in increased abundance of Hydrogen Peroxide, in Erythrocytes (PMID 24876631)
- [artemisinin results in increased detection of oxidative stress] which results in increased abundance of Hydrogen Peroxide, in Uterus (PMID 24876631)
- Catechin inhibits the reaction [[Doxorubicin results in increased detection of oxidative stress] which results in increased abundance of Hydrogen Peroxide], in Heart (PMID 34427160)
- Dexmedetomidine inhibits the reaction [[Hydrogen Peroxide results in increased detection of oxidative stress] which results in increased abundance of Malondialdehyde], in PC12 Cells (PMID 34121490)
- Dexmedetomidine inhibits the reaction [[Hydrogen Peroxide results in increased detection of oxidative stress] which results in increased abundance of Reactive Oxygen Species], in PC12 Cells (PMID 34121490)
- [Doxorubicin results in increased detection of oxidative stress] which results in increased abundance of Hydrogen Peroxide, in Heart (PMID 34427160)
- [Doxorubicin results in increased detection of oxidative stress] which results in increased abundance of Hydrogen Peroxide, in Myocytes, Cardiac, Cell Line (PMID 39089415)
